Curated chemical-gene interactions, Comparative Toxicogenomics Database (part 10 of 18)
Organism: Homo sapiens

- Daunorubicin inhibits the reaction [SLC22A16 protein results in increased uptake of the compound] (PMID 15963465)
- SLC22A16 protein results in increased uptake of the compound (PMID 15963465)
- [Tetraethylammonium results in decreased activity of SLC22A16 protein] which results in decreased susceptibility to the compound (PMID 15963465)
- Ergothioneine inhibits the reaction [SLC22A4 protein results in increased abundance of the compound] (PMID 37453608)
- Metformin inhibits the reaction [SLC22A4 protein results in increased abundance of the compound] (PMID 37453608, 38364893)
- SLC22A4 protein results in increased abundance of the compound (PMID 37453608, 38364893)
- Carnitine inhibits the reaction [SLC22A5 protein results in increased abundance of the compound] (PMID 37453608)
- [the compound co-treated with Carnitine] results in increased expression of SLC22A5 mRNA (PMID 16283381)
- Metformin inhibits the reaction [SLC22A5 protein results in increased abundance of the compound] (PMID 37453608, 38364893)
- SLC22A5 protein results in increased abundance of the compound (PMID 37453608, 38364893)
- SLC29A1 protein affects the susceptibility to the compound (PMID 18452103)
- Metformin inhibits the reaction [SLC29A4 protein results in increased abundance of the compound] (PMID 37453608)
- SLC29A4 protein results in increased abundance of the compound (PMID 37453608)
- SLC38A2 mRNA affects the susceptibility to the compound (PMID 16044152)
- SLC5A5 protein promotes the reaction [the compound results in increased uptake of Sodium Pertechnetate Tc 99m] (PMID 15671536)
- SLC7A11 protein affects the susceptibility to the compound (PMID 31226288)
- [ethylisopropylamiloride results in decreased activity of SLC9A1 protein] which results in increased abundance of the compound (PMID 15729714)
- SLC9A1 protein results in decreased susceptibility to the compound (PMID 15729714)
- Amlodipine inhibits the reaction [[the compound co-treated with TGFB1 protein] results in increased phosphorylation of SMAD2 protein] (PMID 21337027)
- [the compound co-treated with TGFB1 protein] results in increased expression of SMAD2 mRNA (PMID 21337027)
- [the compound co-treated with TGFB1 protein] results in increased expression of SMAD2 protein (PMID 21337027)
- [the compound co-treated with TGFB1 protein] results in increased phosphorylation of SMAD2 protein (PMID 21337027)
- the compound inhibits the reaction [TGFB1 protein results in increased localization of SMAD3 protein] (PMID 18606404)
- Amlodipine inhibits the reaction [[the compound co-treated with TGFB1 protein] results in increased expression of SMAD4 mRNA] (PMID 21337027)
- Amlodipine inhibits the reaction [[the compound co-treated with TGFB1 protein] results in increased expression of SMAD4 protein] (PMID 21337027)
- [the compound co-treated with TGFB1 protein] results in increased expression of SMAD4 mRNA (PMID 21337027)
- [the compound co-treated with TGFB1 protein] results in increased expression of SMAD4 protein (PMID 21337027)
- SMCO4 protein affects the susceptibility to the compound (PMID 16217747)
- SNRNP25 protein affects the susceptibility to the compound (PMID 16217747)
- SNX10 protein affects the susceptibility to the compound (PMID 16217747)
- [dimethyl sulfone co-treated with the compound] results in increased expression of SOD1 mRNA (PMID 32562081)
- dimethyl sulfone promotes the reaction [the compound results in increased expression of SOD1 mRNA] (PMID 32562081)
- TNF protein promotes the reaction [the compound results in increased expression of SOD1 protein] (PMID 8317554)
- Acetylcysteine affects the reaction [SOD2 protein results in decreased susceptibility to the compound] (PMID 18594523)
- Erythropoietin inhibits the reaction [the compound results in decreased expression of SOD2 protein] (PMID 28456571)
- Glutathione affects the reaction [SOD2 protein results in decreased susceptibility to the compound] (PMID 18594523)
- SOD2 protein affects the susceptibility to the compound (PMID 16217747, 18384434)
- SOD2 protein results in decreased susceptibility to the compound (PMID 10969820, 14654562, 14660625)
- TNF protein promotes the reaction [the compound results in increased expression of SOD2 protein] (PMID 8317554)
- TP53 protein affects the reaction [the compound results in increased expression of SOD2 mRNA] (PMID 15059885)
- SORL1 protein affects the susceptibility to the compound (PMID 16217747)
- SORT1 protein affects the susceptibility to the compound (PMID 16217747)
- the compound promotes the reaction [TP53 protein binds to SP1 protein] (PMID 19351845)
- [the compound results in increased ribosylation of SP1 protein] affects the reaction [SP1 protein binds to TOP2A promoter] (PMID 22293659)
- VRK1 protein affects the reaction [the compound results in increased phosphorylation of SP1 protein] (PMID 38367682)
- SPHK2 protein results in increased susceptibility to the compound (PMID 17974990)
- SPR protein affects the susceptibility to the compound (PMID 16217747)
- 2-morpholin-4-yl-6-thianthren-1-yl-pyran-4-one inhibits the reaction [the compound results in increased degradation of SQSTM1 protein] (PMID 22927544)
- 3-(2,4-dichloro-5-methoxyphenyl)-2-sulfanyl-4(3H)-quinazolinone inhibits the reaction [the compound results in decreased expression of SQSTM1 protein] (PMID 29729358)
- 3-methyladenine inhibits the reaction [the compound results in increased degradation of SQSTM1 protein] (PMID 22927544)
- Acetylcysteine inhibits the reaction [the compound results in decreased expression of SQSTM1 protein] (PMID 31563593)
- Acetylcysteine inhibits the reaction [the compound results in increased degradation of SQSTM1 protein] (PMID 22927544)
- Caffeine inhibits the reaction [the compound results in increased degradation of SQSTM1 protein] (PMID 22927544)
- Chloroquine inhibits the reaction [the compound results in increased degradation of SQSTM1 protein] (PMID 22927544)
- Glutathione inhibits the reaction [the compound results in increased degradation of SQSTM1 protein] (PMID 22927544)
- MitoTEMPO inhibits the reaction [the compound results in decreased expression of SQSTM1 protein] (PMID 29729358)
- SRD5A1 protein affects the susceptibility to the compound (PMID 16217747)
- SRGN protein affects the susceptibility to the compound (PMID 16217747)
- SRI protein results in decreased susceptibility to the compound (PMID 18423116)
- [the compound co-treated with Cyclophosphamide] affects the expression of SRM mRNA (PMID 16322899)
- SRSF1 protein results in increased susceptibility to the compound (PMID 25195822)
- [the compound co-treated with Cyclophosphamide] affects the expression of ST14 mRNA (PMID 16322899)
- STAT1 protein results in decreased susceptibility to the compound (PMID 17072862)
- STAT3 protein affects the susceptibility to the compound (PMID 17920763)
- STC2 protein affects the susceptibility to the compound (PMID 16217747)
- STIP1 protein results in decreased susceptibility to the compound (PMID 24675091)
- STK26 protein affects the susceptibility to the compound (PMID 16217747)
- [the compound co-treated with Cyclophosphamide] affects the expression of STK39 mRNA (PMID 16322899)
- STMN1 affects the susceptibility to the compound (PMID 16458935)
- STX3 mRNA results in decreased susceptibility to the compound (PMID 16322897)
- SUCLG1 protein affects the susceptibility to the compound (PMID 16217747)
- SULT1A1 protein affects the susceptibility to the compound (PMID 16217747)
- SYDE1 protein affects the susceptibility to the compound (PMID 16217747)
- TAPBP protein affects the susceptibility to the compound (PMID 38992170)
- TCF3 protein results in decreased susceptibility to the compound (PMID 16886622)
- TDG protein affects the susceptibility to the compound (PMID 16217747)
- TERT mRNA results in decreased susceptibility to the compound (PMID 18396642)
- TP53 protein affects the reaction [the compound results in decreased expression of TERT mRNA] (PMID 36634904)
- 3-(2,4-dichloro-5-methoxyphenyl)-2-sulfanyl-4(3H)-quinazolinone inhibits the reaction [the compound results in decreased expression of TFAM protein] (PMID 29729358)
- Erythropoietin inhibits the reaction [the compound results in decreased expression of TFAM protein] (PMID 28456571)
- MitoTEMPO inhibits the reaction [the compound results in decreased expression of TFAM protein] (PMID 29729358)
- [Decitabine results in increased expression of TFAP2A protein] which results in increased susceptibility to the compound (PMID 16204029)
- TFAP2A protein results in increased susceptibility to the compound (PMID 16204029)
- [the compound co-treated with pluronic block copolymer p85] results in decreased expression of TFF1 mRNA (PMID 16579640)
- TFPI protein affects the susceptibility to the compound (PMID 16217747)
- TFPI2 protein affects the susceptibility to the compound (PMID 16217747)
- Amlodipine results in decreased susceptibility to [TGFB1 protein co-treated with the compound] (PMID 21337027)
- [the compound co-treated with ZH-2 compound] results in decreased activity of and results in decreased secretion of TGFB1 protein (PMID 26701723)
- [ZH-2 compound results in increased susceptibility to the compound] which results in decreased activity of and results in decreased secretion of TGFB1 protein (PMID 26701723)
- TGFB1I1 protein affects the susceptibility to the compound (PMID 16217747)
- TGFBI mRNA results in decreased susceptibility to the compound (PMID 25199881)
- Arsenic Trioxide inhibits the reaction [the compound results in increased expression of TGM2 mRNA] (PMID 37446117)
- Arsenic Trioxide inhibits the reaction [the compound results in increased expression of TGM2 protein] (PMID 37446117)
- TGM2 protein affects the susceptibility to the compound (PMID 17073438)
- THNSL2 mRNA affects the susceptibility to [Paclitaxel co-treated with Fluorouracil co-treated with the compound co-treated with Cyclophosphamide] (PMID 16896004)
- the compound binds to and results in decreased activity of THRA protein (PMID 25752796)
- the compound binds to and results in decreased activity of THRB protein (PMID 25752796)
- TMEM134 protein affects the susceptibility to the compound (PMID 16217747)
- TMEM14A protein affects the susceptibility to the compound (PMID 16217747)
- TMEM156 protein affects the susceptibility to the compound (PMID 16217747)
- TMEM243 mRNA results in decreased susceptibility to the compound (PMID 15556294)
- TMEM97 protein affects the susceptibility to the compound (PMID 16217747)
- TMPO protein affects the susceptibility to the compound (PMID 16217747)
- TMSB4X protein results in decreased susceptibility to the compound (PMID 16364925)
- cibinetide inhibits the reaction [the compound results in increased expression of TNF protein] (PMID 32335150)
- the compound results in increased expression of and results in increased secretion of TNF protein (PMID 12908082, 29959987)
- TNF protein inhibits the reaction [TP53 gene mutant form results in decreased susceptibility to the compound] (PMID 15823547)
- TNFRSF10A protein affects the susceptibility to the compound (PMID 16098063, 17437844)
- [[the compound co-treated with 2,5,7,8-tetramethyl-2R-(4R,8R,12-trimethyltridecyl)chroman-6-yloxy acetic acid] results in increased expression of TP73 protein] which results in increased expression of TNFRSF10B mRNA (PMID 21214929)
- [[the compound co-treated with 2,5,7,8-tetramethyl-2R-(4R,8R,12-trimethyltridecyl)chroman-6-yloxy acetic acid] results in increased expression of TP73 protein] which results in increased expression of TNFRSF10B protein (PMID 21214929)
- TNFRSF10B protein affects the susceptibility to the compound (PMID 16098063, 17922852)
- [YAP1 protein promotes the reaction [[the compound co-treated with 2,5,7,8-tetramethyl-2R-(4R,8R,12-trimethyltridecyl)chroman-6-yloxy acetic acid] results in increased expression of TP73 protein]] which results in increased expression of TNFRSF10B protein (PMID 21214929)
- TNFSF10 affects the susceptibility to the compound (PMID 17283156)
- TNFSF10 protein affects the susceptibility to the compound (PMID 19106633)
- TP53 protein promotes the reaction [the compound results in increased expression of TNFSF10 mRNA] (PMID 19106633)
- TP53 protein promotes the reaction [the compound results in increased expression of TNFSF10 protein] (PMID 19106633)
- 3-methyladenine inhibits the reaction [the compound results in decreased expression of TOMM20 protein] (PMID 31226464)
- pepstatin inhibits the reaction [the compound results in decreased expression of TOMM20 protein] (PMID 31226464)
- PQQ Cofactor inhibits the reaction [the compound results in decreased expression of TOMM20 protein] (PMID 31226464)
- TOMM20 mRNA results in decreased susceptibility to the compound (PMID 16322897)
- delphinidin results in decreased susceptibility to [the compound affects the activity of TOP2A protein] (PMID 19182879)
- [Estradiol results in increased expression of TOP2A mRNA] which results in increased susceptibility to the compound (PMID 28323900)
- palbociclib inhibits the reaction [the compound results in increased expression of TOP2A protein] (PMID 22751436)
- TOP2A mRNA results in decreased susceptibility to the compound (PMID 15765123)
- TOP2A mRNA results in increased susceptibility to the compound (PMID 15239142)
- TOP2A protein affects the susceptibility to the compound (PMID 16217747)
- TOP2A protein mutant form results in decreased susceptibility to the compound (PMID 11470519)
- TOP2A protein results in decreased susceptibility to the compound (PMID 15765123)
- TOP2A results in increased susceptibility to the compound (PMID 9862568)
- TOP2B affects the susceptibility to the compound (PMID 16957942)
- TOP2B protein mutant form results in decreased susceptibility to the compound (PMID 16239602)
- TOP2B protein results in decreased susceptibility to the compound (PMID 17523305)
- TP53 protein affects the reaction [the compound results in decreased expression of TOPBP1 mRNA] (PMID 36634904)
- [TP53 protein affects the susceptibility to the compound] which affects the expression of TOPBP1 mRNA (PMID 36634904)
- 2-(4-morpholinyl)-8-phenyl-4H-1-benzopyran-4-one inhibits the reaction [the compound results in increased expression of TP53 protein] (PMID 20856197)
- 2-morpholin-4-yl-6-thianthren-1-yl-pyran-4-one inhibits the reaction [the compound results in increased expression of TP53 protein] (PMID 22927544)
- 3-methyladenine inhibits the reaction [the compound results in increased expression of TP53 protein] (PMID 22927544)
- 7-monohydroxyethylrutoside inhibits the reaction [the compound results in increased expression of TP53 protein] (PMID 17285121)
- Acetylcysteine inhibits the reaction [the compound results in increased expression of TP53 protein] (PMID 22927544)
- [Arsenic Trioxide co-treated with the compound co-treated with Magnetite Nanoparticles analog] affects the expression of TP53 mRNA (PMID 24738333)
- [Arsenic Trioxide co-treated with the compound co-treated with Magnetite Nanoparticles analog] affects the expression of TP53 protein (PMID 24738333)
- artenimol inhibits the reaction [TP53 protein mutant form results in increased export of the compound] (PMID 31976328)
- Caffeine inhibits the reaction [the compound results in increased expression of TP53 protein] (PMID 22927544)
- Chloroquine inhibits the reaction [the compound results in increased expression of TP53 protein] (PMID 22927544)
- cobaltous chloride inhibits the reaction [the compound results in increased phosphorylation of and results in increased activity of TP53 protein] (PMID 19714248)
- diethoxyphosphoryloxymethyl butanoate promotes the reaction [the compound results in increased acetylation of TP53 protein] (PMID 16826403)
- [the compound co-treated with Paclitaxel] results in increased expression of TP53 protein (PMID 16168113)
- [the compound co-treated with Resveratrol] results in increased expression of TP53 mRNA (PMID 26969377)
- [the compound co-treated with Resveratrol] results in increased expression of TP53 protein (PMID 26969377)
- [the compound co-treated with Vincristine co-treated with Etoposide co-treated with Mitotane] results in decreased expression of TP53 protein (PMID 9815696)
- the compound promotes the reaction [diethoxyphosphoryloxymethyl butanoate results in increased acetylation of TP53 protein] (PMID 16826403)
- [the compound results in increased acetylation of TP53 protein mutant form] which results in increased expression of UBE2C protein (PMID 27129209)
- the compound results in increased expression of and affects the phosphorylation of and results in increased localization of TP53 protein (PMID 17653088)
- the compound results in increased expression of and results in increased phosphorylation of and results in increased acetylation of TP53 protein (PMID 17634554)
- the compound results in increased expression of and results in increased phosphorylation of TP53 protein (PMID 16432175, 27163855)
- the compound results in increased phosphorylation of and results in increased activity of TP53 protein (PMID 19714248)
- epigallocatechin gallate affects the reaction [the compound affects the expression of TP53 protein] (PMID 35218280)
- Fluorouracil promotes the reaction [[the compound co-treated with Paclitaxel] results in increased expression of TP53 protein] (PMID 16168113)
- ginsenoside Rg1 promotes the reaction [the compound results in increased expression of TP53 mRNA] (PMID 34783124)
- Glutathione inhibits the reaction [the compound results in increased expression of TP53 protein] (PMID 22927544)
- Lovastatin inhibits the reaction [the compound results in increased expression of TP53 protein] (PMID 17088865)
- nutlin 3 promotes the reaction [the compound results in increased expression of TP53 protein] (PMID 21624110)
- [Oleanolic Acid results in increased susceptibility to the compound] which affects the expression of TP53 mRNA (PMID 37345903)
- Oxygen deficiency inhibits the reaction [the compound results in increased expression of TP53 protein] (PMID 34126102)
- PI103 inhibits the reaction [the compound results in increased expression of TP53 protein] (PMID 20856197)
- pluronic block copolymer p85 promotes the reaction [the compound results in increased expression of TP53 mRNA] (PMID 15939500)
- TP53 gene affects the susceptibility to the compound (PMID 17085670)
- TP53 gene mutant form results in decreased susceptibility to the compound (PMID 15578696, 17369602)
- TP53 protein affects the reaction [the compound results in decreased expression of XRCC1 mRNA] (PMID 36634904)
- TP53 protein affects the reaction [the compound results in decreased expression of XRCC2 mRNA] (PMID 36634904)
- TP53 protein affects the susceptibility to the compound (PMID 15182437, 17912235, 25124555)
- [TP53 protein affects the susceptibility to the compound] which affects the expression of XRCC1 mRNA (PMID 36634904)
- [TP53 protein affects the susceptibility to the compound] which affects the expression of XRCC2 mRNA (PMID 36634904)
- TP53 protein inhibits the reaction [the compound results in decreased expression of UBE2C protein] (PMID 27129209)
- TP53 protein inhibits the reaction [Sildenafil Citrate results in increased susceptibility to the compound] (PMID 20155316)
- TP53 protein mutant form results in decreased susceptibility to the compound (PMID 31976328)
- TP53 protein mutant form results in increased export of the compound (PMID 31976328)
- TP53 protein results in increased susceptibility to the compound (PMID 14704126, 15601469, 15823547)
- TP53 protein results in increased susceptibility to [the compound co-treated with 2-(4-morpholinyl)-8-phenyl-4H-1-benzopyran-4-one] (PMID 20856197)
- TP53 protein results in increased susceptibility to [the compound co-treated with PI103] (PMID 20856197)
- zinc chloride inhibits the reaction [cobaltous chloride inhibits the reaction [the compound results in increased phosphorylation of and results in increased activity of TP53 protein]] (PMID 19714248)
- VRK1 protein affects the reaction [the compound results in increased phosphorylation of TP53BP1 protein] (PMID 38367682)
- [VRK1 protein affects the susceptibility to the compound] which affects the phosphorylation of TP53BP1 protein (PMID 38367682)
- [the compound co-treated with 2,5,7,8-tetramethyl-2R-(4R,8R,12-trimethyltridecyl)chroman-6-yloxy acetic acid] results in increased expression of TP73 protein (PMID 21214929)
- Wortmannin promotes the reaction [the compound results in increased expression of TP73 protein] (PMID 21214929)
- YAP1 protein promotes the reaction [[the compound co-treated with 2,5,7,8-tetramethyl-2R-(4R,8R,12-trimethyltridecyl)chroman-6-yloxy acetic acid] results in increased expression of TP73 protein] (PMID 21214929)
- TPI1 protein affects the susceptibility to the compound (PMID 18309519)
- TPM1 protein affects the susceptibility to the compound (PMID 16217747)
- VRK1 protein affects the reaction [the compound results in increased phosphorylation of TPR protein] (PMID 38367682)
- the compound promotes the reaction [[Bortezomib co-treated with Chloroquine] results in increased expression of TRIB3 protein] (PMID 30482226)
- the compound promotes the reaction [Bortezomib results in increased expression of TRIB3 protein] (PMID 30482226)
- the compound promotes the reaction [Chloroquine results in increased expression of TRIB3 protein] (PMID 30482226)
- TRIM2 protein affects the susceptibility to the compound (PMID 16217747)
- TRPC1 protein affects the susceptibility to the compound (PMID 16217747)
- [VRK1 protein affects the susceptibility to the compound] which affects the phosphorylation of TRRAP protein (PMID 38367682)
- TSG101 affects the susceptibility to the compound (PMID 15044860)
- TSPAN13 protein affects the susceptibility to the compound (PMID 16217747)
- TTF2 protein affects the susceptibility to the compound (PMID 16217747)
- TTK protein affects the susceptibility to the compound (PMID 16217747)
- TUBA4A mRNA results in increased susceptibility to the compound (PMID 16322897)
- [the compound co-treated with pluronic block copolymer p85] results in increased expression of TUBB mRNA (PMID 16579640)
- TUBB4A mRNA results in increased susceptibility to the compound (PMID 16322897)
- [the compound results in decreased susceptibility to the compound] which results in increased expression of TUG1 mRNA (PMID 30974157)
- [the compound co-treated with cordycepin] results in decreased expression of TWIST1 protein (PMID 35186504)
- [the compound co-treated with Cyclophosphamide] results in increased expression of TYMP protein (PMID 15150550)
- [the compound co-treated with Paclitaxel] results in decreased expression of TYMS protein (PMID 16168113)
- Fluorouracil inhibits the reaction [[the compound co-treated with Paclitaxel] results in decreased expression of TYMS protein] (PMID 16168113)
- fumonisin B1 inhibits the reaction [the compound results in increased expression of UGCG mRNA] (PMID 18245173)
- [N-caproylsphingosine results in increased expression of UGCG mRNA] which results in decreased susceptibility to the compound (PMID 18245173)
- [UGCG protein results in decreased abundance of Ceramides] which results in decreased susceptibility to the compound (PMID 25195822)
- UGCG protein results in decreased susceptibility to the compound (PMID 18245173)
- URI1 protein affects the susceptibility to the compound (PMID 16217747)
- 3-(2,4-dichloro-5-methoxyphenyl)-2-sulfanyl-4(3H)-quinazolinone inhibits the reaction [the compound results in decreased expression of VDAC1 protein] (PMID 29729358)
- Erythropoietin inhibits the reaction [the compound results in decreased expression of VDAC1 protein] (PMID 28456571)
- MitoTEMPO inhibits the reaction [the compound results in decreased expression of VDAC1 protein] (PMID 29729358)
- [Cisplatin co-treated with Methotrexate co-treated with the compound] results in increased expression of VEGFA protein (PMID 20158913)
- [nimesulide co-treated with the compound] results in decreased expression of VEGFA protein (PMID 17431384)
- VEGFA mRNA results in decreased susceptibility to the compound (PMID 18494554)
- VEGFC protein affects the susceptibility to the compound (PMID 16217747)
- [the compound co-treated with ZH-2 compound] results in decreased expression of VIM protein (PMID 26701723)
- [ZH-2 compound results in increased susceptibility to the compound] which results in decreased expression of VIM protein (PMID 26701723)
- VIT mRNA results in increased susceptibility to the compound (PMID 25199881)
- VRK1 protein affects the reaction [the compound results in increased phosphorylation of XRCC1 protein] (PMID 38367682)
- [VRK1 protein affects the susceptibility to the compound] which affects the phosphorylation of WDR33 protein (PMID 38367682)
- [VRK1 protein affects the susceptibility to the compound] which affects the phosphorylation of ZNF830 protein (PMID 38367682)
- 2-(1H-indazol-4-yl)-6-(4-methanesulfonylpiperazin-1-ylmethyl)-4-morpholin-4-ylthieno(3,2-d)pyrimidine inhibits the reaction [the compound results in increased phosphorylation of WEE1 protein] (PMID 20826841)
- XAF1 protein results in increased susceptibility to the compound (PMID 28507149)
- Acetylcysteine inhibits the reaction [the compound inhibits the reaction [Tunicamycin results in increased splicing of XBP1 mRNA]] (PMID 35840659)
- the compound inhibits the reaction [Tunicamycin results in increased splicing of XBP1 mRNA] (PMID 35840659)
- [2-(4-morpholinyl)-8-phenyl-4H-1-benzopyran-4-one co-treated with the compound] results in decreased expression of XIAP protein (PMID 20856197)
- [Curcumin co-treated with the compound] affects the expression of XIAP mRNA (PMID 15911101)
- [PI103 co-treated with the compound] results in decreased expression of XIAP protein (PMID 20856197)
- XIAP protein affects the susceptibility to the compound (PMID 18071906)
- XIAP protein results in decreased susceptibility to the compound (PMID 11911975, 16211302)
- XPC protein affects the susceptibility to the compound (PMID 36634904)
- ginsenoside Rg1 promotes the reaction [the compound results in increased expression of XRCC1 mRNA] (PMID 34783124)
- XRCC3 protein results in decreased susceptibility to the compound (PMID 24675091)
- [the compound co-treated with 2,5,7,8-tetramethyl-2R-(4R,8R,12-trimethyltridecyl)chroman-6-yloxy acetic acid] results in decreased phosphorylation of and affects the localization of YAP1 protein (PMID 21214929)
- Wortmannin promotes the reaction [the compound results in increased expression of YAP1 protein modified form] (PMID 21214929)
- YWHAH protein results in decreased susceptibility to the compound (PMID 30572915)
- ZDHHC11 protein affects the susceptibility to the compound (PMID 16217747)
- [the compound co-treated with cordycepin] results in decreased expression of ZEB1 protein (PMID 35186504)
- ZEB1 protein affects the susceptibility to the compound (PMID 19839049)
- ZFP36L2 mRNA results in decreased susceptibility to the compound (PMID 16322897)
- ZFP36L2 protein affects the susceptibility to the compound (PMID 16217747)
- ZNF394 protein results in decreased susceptibility to the compound (PMID 24675091)
- ZNF552 mRNA affects the susceptibility to [Paclitaxel co-treated with Fluorouracil co-treated with the compound co-treated with Cyclophosphamide] (PMID 16896004)
- ZSCAN25 protein results in decreased susceptibility to the compound (PMID 24675091)
- ZWINT protein affects the susceptibility to the compound (PMID 16217747)

Effects on cell and tissue processes:
- [the compound co-treated with piperlongumine] results in decreased actin cytoskeleton organization, in Prostate, Cell Line, Tumor (PMID 30611789)
- Acetylcysteine inhibits the reaction [the compound results in decreased activation of protein kinase B activity], in Intestine, Large, Cell Line, Tumor (PMID 31563593)
- the compound results in decreased activation of protein kinase B activity, in Intestine, Large, Cell Line, Tumor (PMID 31563593)
- [the compound results in decreased response to doxorubicin] which results in decreased activation of protein kinase B activity, in Intestine, Large, Cell Line, Tumor (PMID 31563593)
- [[the compound results in decreased response to doxorubicin] which results in increased positive regulation of protein serine/threonine kinase activity] which results in increased AMP-activated protein kinase activity, in Intestine, Large, Cell Line, Tumor (PMID 31563593)
- [the compound results in increased positive regulation of protein serine/threonine kinase activity] which results in increased AMP-activated protein kinase activity, in Intestine, Large, Cell Line, Tumor (PMID 31563593)
- the compound affects angiogenesis, in Human Umbilical Vein Endothelial Cells, Cell Line (PMID 35524977)
- MIR873 promotes the reaction [the compound affects angiogenesis], in Human Umbilical Vein Endothelial Cells, Cell Line (PMID 35524977)
- PRKAR2B protein inhibits the reaction [the compound affects angiogenesis], in Human Umbilical Vein Endothelial Cells, Cell Line (PMID 35524977)
- TDRG1 protein inhibits the reaction [the compound affects angiogenesis], in Human Umbilical Vein Endothelial Cells, Cell Line (PMID 35524977)
- acetyl-aspartyl-glutamyl-valyl-aspartal affects the reaction [[the compound binds to TF protein] which results in increased apoptotic DNA fragmentation], in Erythrocytes, Cell Line, Tumor (PMID 24998637)
- acetyl-aspartyl-glutamyl-valyl-aspartal inhibits the reaction [[the compound binds to TF protein] which results in increased apoptotic DNA fragmentation], in Monocytes, Cells, Cultured (PMID 24998637)
- [the compound binds to TF protein] which results in increased apoptotic DNA fragmentation, in Erythrocytes, Cell Line, Tumor (PMID 24998637)
- [the compound binds to TF protein] which results in increased apoptotic DNA fragmentation, in K562 Cells (PMID 24998637)

Compound: Doxorubicin (MeSH D004317)
